Automatic matches of the figure's words to Homo sapiens gene names (unchecked): SLC2A12, DLD, DLAT, HIF1A, FH, IDH1, SLC1A5, SLC7A5, SLC38A1, SDHA, ARRB1

Caption: Schematic diagram illustrating metabolites of the glycolytic pathway and the TCA cycle that are altered by ARRB1. In red are metabolites or genes showing increased concentration or expression, respectively, in nucARRB1; in blue are those with lower concentration or expression, respectively. Reductive carboxylation pathway of glutamine is indicated in green.Modulation of HIF1A signalling by ARRB1 occurs at two levels: (i) ARRB1 indirectly alters expression levels of metabolic enzymes FH and SDHA, resulting in accumulation of oncometabolites fumarate and succinate and pseudohypoxic stabilisation of HIF1A, and (ii) ARRB1 acts as a co-factor of HIF1A to enhance its transcriptional activity both in normoxic and hypoxic conditions.
Paper: Nuclear ARRB1 induces pseudohypoxia and cellular metabolism reprogramming in prostate cancer. Vincent Zecchini, et al. EMBO J. 2014 Jun 17;33(12):1365-1382. PMC4194125, Figure 8
Pathway figure: Nuclear ARRB1 induces pseudohypoxia and cellular metabolism reprogramming in prostate cancer
